Organism: Streptococcus agalactiae 2603V/R
Source: RegPrecise 3
Regulator type: Transcription factor
Regulation mode: repressor
Size: 6 genes in 2 operons
Method: comparative genomics reconstruction; positions are relative to the first gene's start codon

Regulated operons:
Operon metQ-hmrB-metN-metP
  Site: TATAGTTTAAAACTATA at -99 (score 6.5)
  metQ (SAG1641): Methionine ABC transporter, substrate-binding protein
  hmrB (SAG1640): N-acyl-L-amino acid amidohydrolase (EC 3.5.1.14)
  metN (SAG1639): Methionine ABC transporter, ATP-binding protein
  metP (SAG1638): Methionine ABC transporter, permease protein
Operon metE-metH
  Site: TATAGTTTAAAACTATA at -132 (score 6.5)
  metE (SAG2049): 5-methyltetrahydropteroyltriglutamate--homocysteine methyltransferase (EC 2.1.1.14)
  metH (SAG2048): 5,10-methylenetetrahydrofolate reductase (EC 1.5.1.20) / Homolog of homocysteine-binding domain

Regulon: MtaR regulon
Biological process: Methionine metabolism
Effector: Homocysteine
Regulator family: LysR
Regulator locus tag: SAG1176
Regulog: MtaR - Streptococcaceae
